LAT (Homo sapiens): relations recorded in PhosphoSitePlus

LAT has its phosphorylation controlled by MAPK3 [PMID 15192708]; MAPK8 [PMID 15192708]; PTK2 [PMID 11368773, 11395491, 12496416, 15029250, 15100278, 17250586 and 7 more]; PTK2B [PMID 11368773, 11395491, 12496416, 15029250, 15100278, 17250586 and 7 more]; ZAP70 [PMID 9489702, 10395678, 10562325, 10640739, 10811803, 11094261 and 27 more].